Pathway figure: Bacterial induced mastitis via activating TLR2/TLR4/NFKB signaling pathways in mammary gland cells
Paper: Bioactive Compounds and Probiotics Mitigate Mastitis by Targeting NF-κB Signaling Pathway. Muhammad Zahoor Khan, et al. Biomolecules. 2024 Aug;14(8). PMC11352841, F1
Automatic matches of the figure's words to Homo sapiens gene names (unchecked): TLR2, TLR4, MYD88, IRAK1, IRAK4, TRAF2, TRAF3, TRAF6

Caption: Bacterial induced mastitis via activating TLR2/TLR4/NF-κB signaling pathways in mammary gland cells. The activation of Myeloid differentiation primary response 88 (MyD88)-dependent signal transduction initiates the recruitment of IRAK1/4 and TRAF6, subsequently leading to the activation of the TAK1-IKK complex. This complex then triggers the activation of NF-κB. In the noncanonical NF-κB pathway, specific subsets of the TNFR superfamily interact with their ligands, resulting in the recruitment of TRAF2/3. Following the ubiquitination and degradation of TRAF3, NF-κB-inducing kinase (NIK) accumulates in the cytoplasm and associates with IKKα, promoting the phosphorylation of p100
